RHEA:83843: (19E)-geissoschizine + NADPH + H(+) = (16R,19Z)-isositsirikine + NADP(+)

Left side:
- (19E)-geissoschizine: CHEBI:17037; formula C21H24N2O3, charge 0; SMILES C/C=C1/CN2CCc3c([nH]c4ccccc34)[C@@H]2C[C@@H]1/C(=C/O)C(=O)OC
- NADPH [NADPH(4−)]: CHEBI:57783; formula C21H26N7O17P3, charge -4; SMILES NC(=O)C1=CN([C@@H]2O[C@H](COP(=O)([O-])OP(=O)([O-])OC[C@H]3O[C@@H](n4cnc5c(N)ncnc54)[C@H](OP(=O)([O-])[O-])[C@@H]3O)[C@@H](O)[C@H]2O)C=CC1
- H(+) [hydron]: CHEBI:15378; formula H, charge 1; SMILES [H+]
Right side:
- (16R,19Z)-isositsirikine: CHEBI:233403; formula C21H26N2O3, charge 0; SMILES C/C=C1\CN2CCc3c([nH]c4ccccc34)[C@@H]2C[C@@H]1[C@H](CO)C(=O)OC
- NADP(+) [NADP(3−)]: CHEBI:58349; formula C21H25N7O17P3, charge -3; SMILES NC(=O)c1ccc[n+]([C@@H]2O[C@H](COP(=O)([O-])OP(=O)([O-])OC[C@H]3O[C@@H](n4cnc5c(N)ncnc54)[C@H](OP(=O)([O-])[O-])[C@@H]3O)[C@@H](O)[C@H]2O)c1
Reaction SMILES (left to right): [H][C@@]12C[C@H](/C(=C/O)C(=O)OC)/C(=C\C)CN1CCC1=C2NC2=CC=CC=C21.NC(=O)C1=CN([C@@H]2O[C@H](COP(=O)([O-])OP(=O)([O-])OC[C@H]3O[C@@H](N4C=NC5=C4N=CN=C5N)[C@H](OP(=O)([O-])[O-])[C@@H]3O)[C@@H](O)[C@H]2O)C=CC1.[H+]>>[H][C@@]12C[C@]([H])([C@]([H])(CO)C(=O)OC)/C(=C/C)CN1CCC1=C2NC2=CC=CC=C21.NC(=O)C1=CC=C[N+]([C@@H]2O[C@H](COP(=O)([O-])OP(=O)([O-])OC[C@H]3O[C@@H](N4C=NC5=C4N=CN=C5N)[C@H](OP(=O)([O-])[O-])[C@@H]3O)[C@@H](O)[C@H]2O)=C1
Status: approved, chemically balanced.
Cross-references: MetaCyc RXN-19982

Enzymes curated in Swiss-Prot (1 proteins, 1 organisms):
- Alstonia scholaris (Dogbane) (Echites scholaris): GS, Geissoschizine synthase (A0A9E7LUR3; physiological direction left-to-right; experimental; PMID:36349266)

Literature: PMID:36349266
